MNXR131243: galactose oxidase

Reaction: 2-Methylene-1,3-propanediol (MNXM165972) + O2 (MNXM735438) = 2-Methylene-hydroxypropanal (MNXM165973)
Not balanced or not checked.
EC numbers: 1.1.3.9 (galactose oxidase)

The same reaction in each source database:
- SABIO-RK 12339: O2 + 2-Methylene-1,3-propanediol = 2-Methylene-hydroxypropanal
